Relations of Homo sapiens SHMT2 in PathBank, through Pathway Commons
These relations were computed from reaction records, so a cited paper may support only one of the underlying steps.

SHMT2 catalyses a step that precedes the step catalysed by BAAT [PMID 8999870].